Pathway figure: UV-induced H1 ubiquitylation is mediated by HUWE1 and stimulates the RNF8-RNF168 pathway
Paper: DNA damage-induced histone H1 ubiquitylation is mediated by HUWE1 and stimulates the RNF8-RNF168 pathway. I. K. Mandemaker, et al. Sci Rep. 2017;7:15353. PMC5681673, F4
Automatic matches of the figure's words to Homo sapiens gene names (unchecked): RNF8, HUWE1, RNF168

Caption: UV-induced H1 ubiquitylation is mediated by HUWE1 and stimulates the RNF8-RNF168 pathway. Model of HUWE1 functioning in the DNA damage-induced ubiquitin pathway. HUWE1 ubiquitylates histone H1, with a mono-ubiquitin or short poly-ubiquitin chain, in response to DNA damage, thereby providing additional substrates for RNF8-mediated K63-linked poly-ubiquitylation. These K63-chains are recognized and bound by RNF168 which ubiquitylates histone H2A at lysine K13/15, stimulating the recruitment of downstream factors like 53BP1. P = phosphorylation of H2AX, Ub = ubiquitylation.
